Dspp (MGI:MGI:109172)
Organism: Mus musculus
Type: Gene Ontology causal activity model

Annotated activities:
- Dspp acts causally upstream of or within S-shaped body morphogenesis [PMID 16937369]
- Dspp acts causally upstream of or within positive regulation of chondrocyte proliferation [PMID 23900597]
- Dspp acts causally upstream of or within negative regulation of chondrocyte proliferation [PMID 25027178]
- Dspp acts causally upstream of or within ameloblast differentiation [PMID 25027178]
- Dspp acts causally upstream of or within positive regulation of enamel mineralization [PMID 16014627]
- Dspp acts causally upstream of or within cellular response to cell-matrix adhesion [PMID 17286598]
- Dspp acts causally upstream of or within odontogenesis [PMID 25027178]
- Dspp acts causally upstream of or within gene expression involved in extracellular matrix organization (occurs in ureteric bud) [PMID 23900597]
- Dspp acts causally upstream of or within lung morphogenesis [PMID 16937369]
- Dspp acts causally upstream of or within mesenchymal to epithelial transition [PMID 16937369]
- Dspp acts causally upstream of or within negative regulation of mesenchymal cell apoptotic process [PMID 16937369]
- Dspp acts causally upstream of or within dentinogenesis [PMID 25027178]
- Dspp acts causally upstream of or within mandibular condyle articular cartilage development [PMID 23900597]
- Dspp acts causally upstream of or within branching involved in ureteric bud morphogenesis [PMID 16937369]
- Dspp acts causally upstream of or within endochondral bone morphogenesis [PMID 26972716]
- Dspp acts causally upstream of or within negative regulation of growth plate cartilage chondrocyte proliferation [PMID 26972716]
- Dspp acts causally upstream of or within positive regulation of calcium ion import [PMID 23525114]
- Dspp acts causally upstream of or within odontoblast differentiation [PMID 25027178]
- Dspp acts causally upstream of or within amelogenesis [PMID 25027178]
- Dspp acts causally upstream of or within negative regulation of bone development [PMID 26972716]
- Dspp acts causally upstream of or within connective tissue development [PMID 25027178]
- Dspp has protein binding [PMID 23525114]
Other statements:
- Dspp (located in extracellular matrix (part of dentin)) [PMID 19001636]
- Dspp (located in extracellular region) [PMID 25027178]
- Dspp (located in nucleus (part of odontoblast)) [PMID 19001636]
- Dspp (located in nucleus (part of ureteric bud)) [PMID 23525114]
- Dspp (located in plasma membrane (part of ureteric bud)) [PMID 23525114]